RHEA:74295: serotonin(in) + n H(+)(out) = serotonin(out) + n H(+)(in)

Left side:
- serotonin [serotonin(1+)] (inside): CHEBI:350546; formula C10H13N2O, charge 1; SMILES [NH3+]CCc1c[nH]c2ccc(O)cc12
- n x H(+) [hydron] (outside): CHEBI:15378; formula H, charge 1; SMILES [H+]
Right side:
- serotonin [serotonin(1+)] (outside): CHEBI:350546; formula C10H13N2O, charge 1; SMILES [NH3+]CCc1c[nH]c2ccc(O)cc12
- n x H(+) [hydron] (inside): CHEBI:15378; formula H, charge 1; SMILES [H+]
Reaction SMILES (left to right): [NH3+]CCC1=CNC2=CC=C(O)C=C12.[H+].[H+].[H+].[H+].[H+]>>[NH3+]CCC1=CNC2=CC=C(O)C=C12.[H+].[H+].[H+].[H+].[H+]
Status: approved, transport across a membrane, chemically balanced.

Enzymes curated in Swiss-Prot (3 proteins, 3 organisms):
- Homo sapiens (Human): SLC18B1, MFS-type transporter SLC18B1 (Q6NT16; physiological direction left-to-right; experimental; PMID:25355561)
- Mus musculus (Mouse): Slc18b1, MFS-type transporter SLC18B1 (D3Z5L6; physiological direction left-to-right; by similarity)
- Rattus norvegicus (Rat): Slc18b1, MFS-type transporter SLC18B1 (D4A9K4; physiological direction left-to-right; by similarity)

Literature: PMID:25355561
